Reaction: Inositol phosphorylceramide ceramide 1 26C (yeast specific) (MNXM11885) + 100 H2O (WATER) = 100 1D-myo-inositol 1-phosphate (MNXM1364687) + 100 Ceramide 1 Sphinganinen C260 (MNXM2987)
Not balanced or not checked.

The same reaction in each source database:
- BiGG: H+ + 1D-myo-Inositol 1-phosphate + Ceramide 1  Sphinganinen C260  C44H89NO3 = H2O H2O + 0.01 Inositol phosphorylceramide  ceramide 1  26C   yeast specific C5000H9900N100O1100P100

Names: Inositol phosphorylceramide ceramide 1 26C phospholipase C

Source identifiers: BiGG IPC126PLC_SC
MetaNetX MNXR143171
